Organism: Klebsiella variicola (strain 342) (Klebsiella pneumoniae)

Sub-pathway: 5-amino-1-(5-phospho-D-ribosyl)imidazole-4-carboxamide from 5-amino-1-(5-phospho-D-ribosyl)imidazole-4-carboxylate
Step 1 of 2: Phosphoribosylaminoimidazole-succinocarboxamide synthase, gene purC (KPK_1326), UniProt B5XVM9, EC 6.3.2.6
  5-amino-1-(5-phospho-D-ribosyl)imidazole-4-carboxylate + L-aspartate + ATP = (2S)-2-[5-amino-1-(5-phospho-beta-D-ribosyl)imidazole-4-carboxamido]succinate + ADP + phosphate + 2 H(+) [RHEA:22628]
  Evidence for the pathway: by sequence model

Sub-pathway: 5-formamido-1-(5-phospho-D-ribosyl)imidazole-4-carboxamide from 5-amino-1-(5-phospho-D-ribosyl)imidazole-4-carboxamide (10-formyl THF route)
Step 1 of 1: Bifunctional purine biosynthesis protein PurH, gene purH (KPK_5286), UniProt B5XYD2, EC 2.1.2.3, 3.5.4.10
  (6R)-10-formyltetrahydrofolate + 5-amino-1-(5-phospho-beta-D-ribosyl)imidazole-4-carboxamide = 5-formamido-1-(5-phospho-D-ribosyl)imidazole-4-carboxamide + (6S)-5,6,7,8-tetrahydrofolate [RHEA:22192]
  IMP + H2O = 5-formamido-1-(5-phospho-D-ribosyl)imidazole-4-carboxamide [RHEA:18445]
  Evidence for the pathway: by sequence model

Sub-pathway: IMP from 5-formamido-1-(5-phospho-D-ribosyl)imidazole-4-carboxamide
Step 1 of 1: Bifunctional purine biosynthesis protein PurH, gene purH (KPK_5286), UniProt B5XYD2, EC 2.1.2.3, 3.5.4.10
  (6R)-10-formyltetrahydrofolate + 5-amino-1-(5-phospho-beta-D-ribosyl)imidazole-4-carboxamide = 5-formamido-1-(5-phospho-D-ribosyl)imidazole-4-carboxamide + (6S)-5,6,7,8-tetrahydrofolate [RHEA:22192]
  IMP + H2O = 5-formamido-1-(5-phospho-D-ribosyl)imidazole-4-carboxamide [RHEA:18445]
  Evidence for the pathway: by sequence model

Sub-pathway: N(2)-formyl-N(1)-(5-phospho-D-ribosyl)glycinamide from N(1)-(5-phospho-D-ribosyl)glycinamide (formate route)
Step 1 of 1: Formate-dependent phosphoribosylglycinamide formyltransferase, gene purT (KPK_1925), UniProt B5XQ21, EC 6.3.1.21
  N(1)-(5-phospho-beta-D-ribosyl)glycinamide + formate + ATP => N(2)-formyl-N(1)-(5-phospho-beta-D-ribosyl)glycinamide + ADP + phosphate + H(+) [RHEA:24829]
  Function: Involved in the de novo purine biosynthesis. Catalyzes the transfer of formate to 5-phospho-ribosyl-glycinamide (GAR), producing 5-phospho-ribosyl-N-formylglycinamide (FGAR). Formate is provided by PurU via hydrolysis of 10-formyl-tetrahydrofolate.
  Evidence for the pathway: by sequence model

Sub-pathway: 5-amino-1-(5-phospho-D-ribosyl)imidazole from N(2)-formyl-N(1)-(5-phospho-D-ribosyl)glycinamide
Step 2 of 2: Phosphoribosylformylglycinamidine cyclo-ligase, gene purM (KPK_1310), UniProt B5XNQ0, EC 6.3.3.1
  2-formamido-N(1)-(5-O-phospho-beta-D-ribosyl)acetamidine + ATP = 5-amino-1-(5-phospho-beta-D-ribosyl)imidazole + ADP + phosphate + H(+) [RHEA:23032]
  Location: Cytoplasm
  Evidence for the pathway: by sequence model

Pathway: IMP biosynthesis via de novo pathway (purine metabolism) in Klebsiella variicola (strain 342) (Klebsiella pneumoniae).
